One subsystem of iYali, a genome-scale metabolic model of Yarrowia lipolytica: 1 reaction and 3 genes.

- dolichyl D-mannosyl phosphate → dolichyl phosphate + H+ + mannan in the endoplasmic reticulum. dolichyl-phosphate-mannose--protein mannosyltransferase (EC 2.4.1.109), encoded by YALI0E09493g or (YALI0C23969g and YALI0D07370g). Reaction included due to orthology and bidirectional BLAST with S. cerevisiae gene, added by getModelFromHomology, manual curated grRules

Subsystem: Other types of O-glycan biosynthesis